Reaction: 3 malonyl-CoA + 9 H(+) + octadecanoate + 6 NADPH = 3 CO2 + tetracosanoate + 6 NADP(+) + 3 CoA + 3 H2O
Mass and charge balanced.

The same reaction in each source database:
- ModelSEED: 6 NADPH + 9 H+ + 3 Malonyl-CoA + ocdca = 3 H2O + 6 NADP + 3 CoA + 3 CO2 + tetracosanoate

Names: fatty acid synthase (n-C24:0), lumped reaction; FAS240_L

Source identifiers: ModelSEED rxn09424
MetaNetX MNXR136016
